TMSB4X (thymosin beta 4, X-linked)
Signalling relations curated in SPIKE. Organism: Homo sapiens.

- Interacts with: STAB2 (Y2H) [PMID 18519035]; TLE1 (Y2H) [PMID 17145710]; RIF1 (Y2H) [PMID 17145710]; CCR5 (Y2H) [PMID 17145710]; EEF1A1 (Y2H) [PMID 16169070]; MLH1 (IP) [PMID 17967441]; APLP1 (Y2H) [PMID 17145710]; TP53 (Y2H) [PMID 17145710]; IGSF21 (Y2H) [PMID 17145710]; UNC119 (Y2H) [PMID 17145710]